Microtubule-associated serine/threonine-protein kinase 3 (gene MAST3, UniProt O60307, HMDBP08756, locus 19p13.11)

Organism: Homo sapiens
EC: 2.7.11.1
General function: Involved in protein serine/threonine kinase activity
Specific function: ATP + a protein = ADP + a phosphoprotein
Domains: PDZ (PF00595), Pkinase (PF00069), DUF1908 (PF08926)

Associated metabolites:
Magnesium; Adenosine triphosphate; ADP

Gene Ontology:
Function: atp binding; protein serine/threonine kinase activity; protein kinase activity; protein binding; magnesium ion binding; ion binding; adenyl ribonucleotide binding; adenyl nucleotide binding; purine nucleoside binding; nucleoside binding; kinase activity; transferase activity, transferring phosphorus-containing groups; transferase activity; catalytic activity; binding; metal ion binding; cation binding
Process: cellular metabolic process; phosphorus metabolic process; phosphate metabolic process; phosphorylation; metabolic process; protein amino acid phosphorylation

References:
PMID 18669648, PMID 19690332, PMID 19369195, PMID 19413330, PMID 15057824, PMID 9628581, PMID 17344846, PMID 15951562